# TOR1B
Organism: Homo sapiens
Identifier: O14657
Protein name: Torsin-1B

Regulation collected from pathway and interaction resources:
Transcription factors without a cited paper, each regulates transcription of TOR1B: E2F1 [PAZAR, RegNetwork, TRED, DoRothEA confidence A]
Binding partners, no direction known: TOR1A [BioGRID, HINT, HPRD; PMID 15147511, 33961781]

Intercellular roles and location: intracellular, transmembrane